# probable glutamine amidotransferase pauD1 (spuA, PA0297); also called ycjL

Organism: Pseudomonas aeruginosa PAO1
Location: Unknown
General function: spermidine catabolic process, glutamine metabolic process
Specific function: hydrolase activity